Regulon: NikR regulon
Species: Delftia acidovorans SPH-1
Database: RegPrecise 3
Biological process: Nickel homeostasis
Effector: Nickel ion, (Ni2+)
Regulator family: NikR
Regulator locus tag: Daci_3111
Regulog: NikR - Comamonadaceae
Regulator type: Transcription factor
Regulation mode: repressor
Size: 2 genes in 1 operons
Method: comparative genomics reconstruction; positions are relative to the first gene's start codon

Regulated operons:
- omp_Ni-nikK. Site: GTATGAA-(13)-TTCATAC at -42 (score 7.4). Genes: omp_Ni (Daci_3112): Predicted outer membrane nickel transporter, TonB-dependent family; nikK (Daci_3113): Additional periplasmic component NikK of nickel ECF transporter.
